A compound

Properties
  Formula: C21H27FO4
  Exact mass: 362.1893
  Mol weight: 362.4351

Name of this compound: 17,21-Epoxy-9-fluoro-11beta-hydroxypregn-4-ene-3,20-dione
KEGG compound C15309
Also called: 17,21-Epoxy-9-fluoro-11beta-hydroxyprogesterone

Cross-references
  CAS: 336-77-6
  PubChem: 17396306
  ChEBI: 79811
  NIKKAJI: J2.793.777B
